Organism: Rhizorhabdus wittichii (strain DSM 6014 / CCUG 31198 / JCM 15750 / NBRC 105917 / EY 4224 / RW1) (Sphingomonas wittichii)

Sub-pathway: L-seryl-tRNA(Sec) from L-serine and tRNA(Sec)
Step 1 of 1: Serine--tRNA ligase, gene serS (Swit_0637), UniProt A5V3Y9, EC 6.1.1.11
  tRNA(Ser) + L-serine + ATP = L-seryl-tRNA(Ser) + AMP + diphosphate + H(+) [RHEA:12292]
  tRNA(Sec) + L-serine + ATP = L-seryl-tRNA(Sec) + AMP + diphosphate + H(+) [RHEA:42580]
  Location: Cytoplasm
  Function: Catalyzes the attachment of serine to tRNA(Ser). Is also able to aminoacylate tRNA(Sec) with serine, to form the misacylated tRNA L-seryl-tRNA(Sec), which will be further converted into selenocysteinyl-tRNA(Sec).
  Evidence for the pathway: by sequence model

Pathway: selenocysteinyl-tRNA(Sec) biosynthesis (aminoacyl-trna biosynthesis) in Rhizorhabdus wittichii (strain DSM 6014 / CCUG 31198 / JCM 15750 / NBRC 105917 / EY 4224 / RW1) (Sphingomonas wittichii).
